5-hydroxytryptamine receptor 3D (gene HTR3D, UniProt Q70Z44, HMDBP12054)

Organism: Homo sapiens
General function: Involved in transmembrane transport
Specific function: This is one of the several different receptors for 5-hydroxytryptamine (serotonin), a biogenic hormone that functions as a neurotransmitter, a hormone, and a mitogen. This receptor is a ligand-gated ion channel, which when activated causes fast, depolarizing responses. It is a cation-specific, but otherwise relatively nonselective, ion channel.

Associated metabolites
Ethanol (PMID 19270242)